# CMP-N-acetylneuraminate + GM3 <=> CMP + GD3
KEGG reaction R05940

[Equation]
CMP-N-acetylneuraminate + GM3 <=> CMP + GD3

[Pathways]
Glycosphingolipid biosynthesis - ganglio series (map00604)
Metabolic pathways (map01100)

[Modules]
Glycosphingolipid biosynthesis, ganglio series, LacCer => GT3 (M00069)

[Enzymes]
2.4.99.9 Transferred to (EC 2.4.3.8)

[Orthologs]
alpha-N-acetylneuraminate alpha-2,8-sialyltransferase (sialyltransferase 8A) (ST8SIA1, K03371): human ST8SIA1

[Comment]
Same as: R04583
